Protoporphyrin-IX biosynthesis in Rhizorhabdus wittichii (strain DSM 6014 / CCUG 31198 / JCM 15750 / NBRC 105917 / EY 4224 / RW1) (Sphingomonas wittichii)

Class: Porphyrin-containing compound metabolism

Sub-pathway: coproporphyrinogen-III from 5-aminolevulinate
Step 4 of 4: Uroporphyrinogen decarboxylase, gene hemE (Swit_2833), UniProt A5VA70, EC 4.1.1.37
  uroporphyrinogen III + 4 H(+) = coproporphyrinogen III + 4 CO2 [RHEA:19865]
  Location: Cytoplasm
  Function: Catalyzes the decarboxylation of four acetate groups of uroporphyrinogen-III to yield coproporphyrinogen-III.
  Evidence for the pathway: by sequence model
